One subsystem of Ankrah2021 - Genome scale metabolic model of Drosophila gut microbe Lactobacillus brevis (BioModels MODEL2002040005), a genome-scale metabolic model of Levilactobacillus brevis: 2 reactions and 3 genes.

- Farnesyl diphosphate + 8 Isopentenyl diphosphate → 8 Diphosphate + Undecaprenyl diphosphate in the cytoplasm. Undecaprenyl diphosphate synthase (EC 2.5.1.31), encoded by LbDm2_0811 and LbDm2_0811 and LbDm2_0037.
- H2O + Undecaprenyl diphosphate → H+ + Phosphate + Undecaprenyl phosphate in the cytoplasm. Undecaprenyl-diphosphatase (EC 3.6.1.27), encoded by LbDm2_0429.

Subsystem: Polyisoprenoid Biosynthesis